EC 3.4.21.53: endopeptidase La

Reaction catalysed:
- Hydrolysis of proteins in presence of ATP
Other names: ATP-dependent protease La; ATP-dependent serine proteinase
Comments:
- ATP hydrolysis is linked with peptide bond hydrolysis.
- Vanadate inhibits both reactions.
- A similar enzyme occurs in animal mitochondria.
- Belongs to peptidase family S16.
Class: Hydrolases (EC 3.-.-.-) > Acting on peptide bonds (peptidases) (EC 3.4.-.-) > Serine endopeptidases (EC 3.4.21.-)
Cofactors recorded on its proteins: Mg(2+) (6)

Swiss-Prot proteins (192 in 154 organisms):
- Acinetobacter baumannii (strain AB307-0294): lon (B7GXS7)
- Amoebophilus asiaticus (strain 5a2): lon (B3ERM8)
- Anaeromyxobacter dehalogenans (strain 2CP-C): lon (Q2IIK1)
- Aquifex aeolicus (strain VF5): lon (O66605)
- Arabidopsis thaliana (Mouse-ear cress): LON1 (P93655), LON3 (Q9M9L8), LON4 (Q9M9L7), LON2 (O64948)
- Aspergillus fumigatus (strain ATCC MYA-4609 / CBS 101355 / FGSC A1100 / Af293) (Neosartorya fumigata): pim1 (Q4X0Z7), AFUA_5G11750 (Q4WVD9)
- Aspergillus nidulans (strain FGSC A4 / ATCC 38163 / CBS 112.46 / NRRL 194 / M139) (Emericella nidulans): pim1 (Q5AZT7), AN0122 (Q5BH58)
- Aspergillus niger (strain ATCC MYA-4892 / CBS 513.88 / FGSC A1513): pim1 (A2QCJ2), An18g02980 (A2RAF6)
- Aster yellows witches'-broom phytoplasma (strain AYWB): lon (Q2NJE3)
- Azorhizobium caulinodans (strain ATCC 43989 / DSM 5975 / JCM 20966 / LMG 6465 / NBRC 14845 / NCIMB 13405 / ORS 571): lon (A8HYF7)
- Azospirillum brasilense: lon (P77810)
- Bacillus subtilis (strain 168): lon1 (P37945), lon2 (P42425), prkA (P39134)
- Bacillus thuringiensis (strain Al Hakam): lon (A0RJ87)
- Bdellovibrio bacteriovorus (strain ATCC 15356 / DSM 50701 / NCIMB 9529 / HD100): lon1 (Q6ML73), lon2 (Q6MGP8)
- Borrelia duttonii (strain Ly): lon (B5RL78)
- Borreliella burgdorferi (strain ATCC 35210 / DSM 4680 / CIP 102532 / B31) (Borrelia burgdorferi): lon1 (Q59185), lon2 (O51558)
- Bos taurus (Bovine): LONP1 (Q59HJ6), LONP2 (Q3SX23)
- Brevibacillus choshinensis: lon (P36772)
- Brucella abortus (strain 2308): lon (Q2YPX3)
- Brucella abortus biovar 1 (strain 9-941): lon (P0C113)
- Brucella melitensis biotype 1 (strain ATCC 23456 / CCUG 17765 / NCTC 10094 / 16M): lon (Q8YHC6)
- Brucella suis biovar 1 (strain 1330): lon (Q8G0I7)
- Buchnera aphidicola subsp. Acyrthosiphon pisum (strain APS) (Acyrthosiphon pisum symbiotic bacterium): lon (P57549)
- Buchnera aphidicola subsp. Baizongia pistaciae (strain Bp): lon (Q89A99)
- Buchnera aphidicola subsp. Schizaphis graminum (strain Sg): lon (Q8K988)
- Caenorhabditis briggsae: lonp-1 (A8XFM8), lonp-2 (A8Y3E2)
- Caenorhabditis elegans: lonp-1 (O44952), lonp-2 (Q9XW87)
- Caldicellulosiruptor saccharolyticus (strain ATCC 43494 / DSM 8903 / Tp8T 6331): lon (A4XJL4)
- Campylobacter concisus (strain 13826): lon (A7ZEJ3)
- Campylobacter jejuni subsp. jejuni serotype O:2 (strain ATCC 700819 / NCTC 11168): lon (O69300)
- Candida albicans (strain SC5314 / ATCC MYA-2876) (Yeast): PIM1 (Q5A6N1), CAALFM_C305360CA (Q59YV0)
- Candida dubliniensis (strain CD36 / ATCC MYA-646 / CBS 7987 / NCPF 3949 / NRRL Y-17841) (Yeast): PIM1 (B9WLN5), CD36_85340 (B9WEC4)
- Candida glabrata (strain ATCC 2001 / BCRC 20586 / JCM 3761 / NBRC 0622 / NRRL Y-65 / CBS 138) (Yeast) (Nakaseomyces glabratus): PIM1 (Q6FPE6)
- Caulobacter vibrioides (strain ATCC 19089 / CIP 103742 / CB 15) (Caulobacter crescentus): lon (P0CAW0)
- Caulobacter vibrioides (strain NA1000 / CB15N) (Caulobacter crescentus): lon (B8GX12)
- Chlamydia muridarum (strain MoPn / Nigg): lon (Q9PK50)
- Chlamydia pneumoniae (Chlamydophila pneumoniae): lon (Q9Z9F4)
- Chlamydia trachomatis serovar D (strain ATCC VR-885 / DSM 19411 / UW-3/Cx): lon (O84348)
- Chloroflexus aggregans (strain MD-66 / DSM 9485): lon (B8G736)
- Chloroflexus aurantiacus (strain ATCC 29366 / DSM 635 / J-10-fl): lon (A9WGB5)
- Chloroherpeton thalassium (strain ATCC 35110 / GB-78): lon (B3QSJ7)
- Citrifermentans bemidjiense (strain ATCC BAA-1014 / DSM 16622 / JCM 12645 / Bem) (Geobacter bemidjiensis): lon (B5EDX8)
- Clostridioides difficile (strain 630) (Peptoclostridium difficile): lon (Q180E4)
- Clostridium acetobutylicum (strain ATCC 824 / DSM 792 / JCM 1419 / IAM 19013 / LMG 5710 / NBRC 13948 / NRRL B-527 / VKM B-1787 / 2291 / W): lon (Q97FT9)
- Clostridium beijerinckii (strain ATCC 51743 / NCIMB 8052) (Clostridium acetobutylicum): lon (A6LSV5)
- Coprothermobacter proteolyticus (strain ATCC 35245 / DSM 5265 / OCM 4 / BT): lon (B5Y8Q8)
- Cryptococcus deneoformans (strain B-3501A) (Cryptococcus neoformans var. neoformans serotype D): PIM1 (P0CQ17)
- Cryptococcus deneoformans (strain JEC21 / ATCC MYA-565) (Cryptococcus neoformans var. neoformans serotype D): PIM1 (P0CQ16)
- Cytophaga hutchinsonii (strain ATCC 33406 / DSM 1761 / CIP 103989 / NBRC 15051 / NCIMB 9469 / D465): lon (Q11QT1)
- Danio rerio (Zebrafish) (Brachydanio rerio): lonp2 (Q5PQY6)
- Debaryomyces hansenii (strain ATCC 36239 / CBS 767 / BCRC 21394 / JCM 1990 / NBRC 0083 / IGC 2968) (Yeast) (Torulaspora hansenii): PIM1 (Q6BKJ4), DEHA2G01892g (Q6BJJ8)
- Deinococcus radiodurans (strain ATCC 13939 / DSM 20539 / JCM 16871 / CCUG 27074 / LMG 4051 / NBRC 15346 / NCIMB 9279 / VKM B-1422 / R1): lon (Q9RXG4)
- Desulfatibacillum aliphaticivorans: lon (B8F9K1)
- Desulforamulus reducens (strain ATCC BAA-1160 / DSM 100696 / MI-1) (Desulfotomaculum reducens): lon (A4J7L6)
- Desulfosudis oleivorans (strain DSM 6200 / JCM 39069 / Hxd3) (Desulfococcus oleovorans): lon (A8ZX50)
- Desulfotalea psychrophila (strain LSv54 / DSM 12343): lon1 (Q6AS16), lon2 (Q6AK61)
- Desulfovibrio desulfuricans (strain ATCC 27774 / DSM 6949 / MB): lon (B8J198)
- Dichelobacter nodosus (strain VCS1703A): lon (A5EWF3)
- Dictyoglomus thermophilum (strain ATCC 35947 / DSM 3960 / H-6-12): lon (B5YFG2)
- Dictyostelium discoideum (Social amoeba): DDB_G0278063 (Q54YV4), DDB_0217928 (Q550C8)
- Drosophila melanogaster (Fruit fly): Lon (Q7KUT2)
- Ehrlichia sennetsu (strain ATCC VR-367 / Miyayama) (Neorickettsia sennetsu): lon (Q2GE60)
- Elusimicrobium minutum (strain Pei191): lon (B2KCC0)
- Endomicrobium trichonymphae: lon (B1GZQ6)
- Eremothecium gossypii (strain ATCC 10895 / CBS 109.51 / FGSC 9923 / NRRL Y-1056) (Yeast) (Ashbya gossypii): PIM1 (Q754Q9), AFL121W (Q755E4)
- Erwinia amylovora (Fire blight bacteria): lon (P46067)
- Escherichia coli (strain K12): lon (P0A9M0)
- Escherichia coli O6:H1 (strain CFT073 / ATCC 700928 / UPEC): lon (P0A9M1)
- Fervidobacterium nodosum (strain ATCC 35602 / DSM 5306 / Rt17-B1): lon (A7HK39)
- Finegoldia magna (strain ATCC 29328 / DSM 20472 / WAL 2508) (Peptostreptococcus magnus): lon (B0S2N4)
- Flavobacterium johnsoniae (strain ATCC 17061 / DSM 2064 / JCM 8514 / BCRC 14874 / CCUG 350202 / NBRC 14942 / NCIMB 11054 / UW101) (Cytophaga johnsonae): lon (A5FG89)
- Francisella philomiragia subsp. philomiragia (strain ATCC 25017 / CCUG 19701 / FSC 153 / O#319-036): lon (B0TZA7)
- Frankia alni (strain DSM 45986 / CECT 9034 / ACN14a): lon (Q0RPW3)
- Fusobacterium nucleatum subsp. nucleatum (strain ATCC 25586 / DSM 15643 / BCRC 10681 / CIP 101130 / JCM 8532 / KCTC 2640 / LMG 13131 / VPI 4355): lon (Q8RHK0)
- Geobacter metallireducens (strain ATCC 53774 / DSM 7210 / GS-15): lon (Q39QP7)
- Haemophilus influenzae (strain ATCC 51907 / DSM 11121 / KW20 / Rd): lon (P43864)
- Halothermothrix orenii (strain H 168 / OCM 544 / DSM 9562): lon (B8CY71)
- Helicobacter pylori (strain ATCC 700392 / 26695) (Campylobacter pylori): lon (P55995)
- Helicobacter pylori (strain J99 / ATCC 700824) (Campylobacter pylori J99): lon (Q9ZJL3)
- Heliobacterium modesticaldum (strain ATCC 51547 / Ice1): lon (B0TFI9)
- Herpetosiphon aurantiacus (strain ATCC 23779 / DSM 785 / 114-95): lon1 (A9B5N1), lon2 (A9B3R2)
- Homo sapiens (Human): LONP1 (P36776), LONP2 (Q86WA8)
- Hydrogenovibrio crunogenus (strain DSM 25203 / XCL-2) (Thiomicrospira crunogena): lon1 (Q31GE9), lon2 (Q31FD3)
- Karelsulcia muelleri (strain GWSS) (Sulcia muelleri): lon (A8Z5Z0)
- Kluyveromyces lactis (strain ATCC 8585 / CBS 2359 / DSM 70799 / NBRC 1267 / NRRL Y-1140 / WM37) (Yeast) (Candida sphaerica): PIM1 (Q6CNR9), KLLA0B01892g (Q6CWS4)
- Koribacter versatilis (strain Ellin345): lon (Q1IPZ8)
- Lachnoclostridium phytofermentans (strain ATCC 700394 / DSM 18823 / ISDg) (Clostridium phytofermentans): lon (A9KH99)
- Lawsonia intracellularis (strain PHE/MN1-00): lon (Q1MS21)
- Leptospira interrogans serogroup Icterohaemorrhagiae serovar copenhageni (strain Fiocruz L1-130): lon (Q72UP9)
- Magnetococcus marinus (strain ATCC BAA-1437 / JCM 17883 / MC-1): lon (A0L516)
- Malacoplasma penetrans (strain HF-2) (Mycoplasma penetrans): lon (Q8EV77)
- Mesomycoplasma hyopneumoniae (strain 232) (Mycoplasma hyopneumoniae): lon (Q600B5)
- Metamycoplasma arthritidis (strain 158L3-1) (Mycoplasma arthritidis): lon (B3PN08)
- Methanosarcina barkeri (strain Fusaro / DSM 804): lon (Q469F5)
- Methanosphaera stadtmanae (strain ATCC 43021 / DSM 3091 / JCM 11832 / MCB-3): lon (Q2NEP8)
- Methylocella silvestris (strain DSM 15510 / CIP 108128 / LMG 27833 / NCIMB 13906 / BL2): lon (B8EMF2)
- Mus musculus (Mouse): Lonp1 (Q8CGK3), Lonp2 (Q9DBN5)
- Mycolicibacterium smegmatis (Mycobacterium smegmatis): lon (O31147)
- Mycoplasma mobile (strain ATCC 43663 / 163K / NCTC 11711) (Mesomycoplasma mobile): lon (Q6KI22)
- Mycoplasma mycoides subsp. mycoides SC (strain CCUG 32753 / NCTC 10114 / PG1): lon (Q6MTF4)
- Mycoplasmoides genitalium (strain ATCC 33530 / DSM 19775 / NCTC 10195 / G37) (Mycoplasma genitalium): lon (P47481)
- Mycoplasmoides pneumoniae (strain ATCC 29342 / M129 / Subtype 1) (Mycoplasma pneumoniae): lon (P78025)
- Mycoplasmopsis agalactiae (strain NCTC 10123 / CIP 59.7 / PG2) (Mycoplasma agalactiae): lon (A5IYF2)
- Mycoplasmopsis synoviae (strain 53) (Mycoplasma synoviae): lon (Q4A696)
- Myxococcus xanthus: lon1 (P36773), lon2 (P36774)
- Neurospora crassa (strain ATCC 24698 / 74-OR23-1A / CBS 708.71 / DSM 1257 / FGSC 987): pim1 (Q7S8C4), NCU08303 (Q7SA85)
- Nitratidesulfovibrio vulgaris (strain ATCC 29579 / DSM 644 / CCUG 34227 / NCIMB 8303 / VKM B-1760 / Hildenborough) (Desulfovibrio vulgaris): lon (Q72CE6)
- Nitrosococcus oceani (strain ATCC 19707 / BCRC 17464 / JCM 30415 / NCIMB 11848 / C-107): lon (Q3JBB6)
- Orientia tsutsugamushi (strain Ikeda) (Rickettsia tsutsugamushi): lon (B3CUN9)
- Oryza sativa subsp. indica (Rice): OsI_27415 (A2YQ56), LON1 (B8BDV1)
- Oryza sativa subsp. japonica (Rice): Os07g0689300 (Q69UZ3), Os09g0533400 (Q0J032)
- Ostreococcus lucimarinus (strain CCE9901): OSTLU_41620 (A4S6Y4)
- Ostreococcus tauri (Marine green alga): Ot13g03040 (Q00WL5)
- Parabacteroides distasonis (strain ATCC 8503 / DSM 20701 / CIP 104284 / JCM 5825 / NCTC 11152): lon (A6LD45)
- Paraburkholderia phytofirmans (strain DSM 17436 / LMG 22146 / PsJN) (Burkholderia phytofirmans): lon (B2TFQ5)
- Phaeodactylum tricornutum (strain CCAP 1055/1): PHATRDRAFT_18202 (B7FSL4)
- Phenylobacterium zucineum (strain HLK1): lon (B4RI01)
- Pichia angusta (Yeast) (Hansenula polymorpha): PLN (Q2V573)
- Pongo abelii (Sumatran orangutan) (Pongo pygmaeus abelii): LONP2 (Q5R6M5)
- Porphyromonas gingivalis (strain ATCC 33277 / DSM 20709 / CIP 103683 / JCM 12257 / NCTC 11834 / 2561): lon (B2RII6)
- Protochlamydia amoebophila (strain UWE25): lon (Q6ME13)
- Pseudothermotoga lettingae (strain ATCC BAA-301 / DSM 14385 / NBRC 107922 / TMO) (Thermotoga lettingae): lon (A8F811)
- Rattus norvegicus (Rat): Lonp1 (Q924S5), Lonp2 (Q3MIB4)
- Rhizobium meliloti (strain 1021) (Ensifer meliloti) (Sinorhizobium meliloti): lon (O69177)
- Rickettsia bellii (strain RML369-C): lon (Q1RID6)
- Rickettsia conorii (strain ATCC VR-613 / Malish 7): lon (Q92HZ1)
- Rickettsia felis (strain ATCC VR-1525 / URRWXCal2) (Rickettsia azadi): lon (Q4ULN0)
- Rickettsia prowazekii (strain Madrid E): lon (Q9ZD92)
- Rickettsia typhi (strain ATCC VR-144 / Wilmington): lon (Q68WS8)
- Roseiflexus castenholzii (strain DSM 13941 / HLO8): lon (A7NM80)
- Saccharomyces cerevisiae (strain ATCC 204508 / S288c) (Baker's yeast): PIM1 (P36775)
- Salinispora arenicola (strain CNS-205): lon (A8M1E8)
- Scheffersomyces stipitis (strain ATCC 58785 / CBS 6054 / NBRC 10063 / NRRL Y-11545) (Yeast) (Pichia stipitis): PIM1 (A3M072), PICST_45980 (A3LUF7)
- Schizosaccharomyces pombe (strain 972 / ATCC 24843) (Fission yeast): pim1 (Q09769)
- Shigella dysenteriae serotype 1 (strain Sd197): lon (Q32JJ5)
- Solibacter usitatus (strain Ellin6076): lon (Q026Q2)
- Sorangium cellulosum (strain So ce56) (Polyangium cellulosum (strain So ce56)): lon1 (A9ETZ9), lon2 (A9GBF1), lon3 (A9GIS9), lon4 (A9F8L0)
- Sordaria macrospora (strain ATCC MYA-333 / DSM 997 / K(L3346) / K-hell): LON2 (F7VNF8)
- Spinacia oleracea (Spinach): O04979
- Sulfurihydrogenibium sp. (strain YO3AOP1): lon (B2V6N0)
- Syntrophobacter fumaroxidans (strain DSM 10017 / MPOB): lon1 (A0LEE9), lon2 (A0LG61)
- Syntrophomonas wolfei subsp. wolfei (strain DSM 2245B / Goettingen): lon (Q0AWF3)
- Syntrophotalea carbinolica (strain DSM 2380 / NBRC 103641 / GraBd1) (Pelobacter carbinolicus): lon1 (Q3A701), lon2 (Q3A334)
- Syntrophus aciditrophicus (strain SB): lon (Q2LVS9)
- Thermus thermophilus (strain ATCC BAA-163 / DSM 7039 / HB27): lon1 (Q72KS4), lon2 (Q72JM6)
- Treponema pallidum (strain DSM 117211 / Nichols): lon (O83536)
- Trichlorobacter lovleyi (strain ATCC BAA-1151 / DSM 17278 / SZ) (Geobacter lovleyi): lon (B3E7K2)
- Ureaplasma parvum serovar 3 (strain ATCC 27815 / 27 / NCTC 11736): lon (B1AIY7)
- Vibrio parahaemolyticus serotype O3:K6 (strain RIMD 2210633): lon (P74956)
- Wolbachia pipientis subsp. Culex pipiens (strain wPip): lon (B3CLB3)
- Xanthomonas oryzae pv. oryzae (strain KACC10331 / KXO85): lon (Q5H432)
- Xenopus laevis (African clawed frog): lonp2 (Q2TAF8)
- Yarrowia lipolytica (strain CLIB 122 / E 150) (Yeast) (Candida lipolytica): PIM1 (Q6C0B5), YALI0F23595g (Q6C0L7)
- Zea mays (Maize): LON2 (P93648), LON1 (P93647)
